MNXR169658: linoleate 11-lipoxygenase

Reaction: (13R)-hydroperoxy-(9Z,11E)-octadecadienoate = (11S)-hydroperoxy-(9Z,12Z)-octadecadienoate
Mass and charge balanced.
EC numbers: 1.13.11.45 (linoleate 11-lipoxygenase)

The same reaction in each source database:
- MetaCyc RXN-21284: (11S)-HPODE => (13R)-HPODE
- Rhea 51304: (11S)-hydroperoxy-(9Z,12Z)-octadecadienoate = (13R)-hydroperoxy-(9Z,11E)-octadecadienoate
- SABIO-RK 15206: (9Z,12Z)-(11S)-11-Hydroperoxyoctadeca-9,12-dienoate = (9Z,11E)-(13R)-13-Hydroperoxyoctadeca-9,11-dienoate
